Pathway: urate degradation
Organism: Dictyostelium discoideum (Social amoeba)

Class: Purine metabolism

Sub-pathway: (S)-allantoin from urate
Step 1 of 3: Uricase, gene uox, UniProt Q54LT2, EC 1.7.3.3
  urate + O2 + H2O = 5-hydroxyisourate + H2O2 [RHEA:21368]
  Location: Peroxisome
  Function: Catalyzes the oxidation of uric acid to 5-hydroxyisourate, which is further processed to form (S)-allantoin.
